MNXR200073: 15-oxoprostaglandin 13-reductase

Reaction: 15-dehydro-prostaglandin F3alpha (MNXM1559887) + H(+) (MNXM1) + NADPH (MNXM738702) = 15-dehydro-13,14-dihydro-prostaglandin F3alpha (MNXM1559888) + NADP(+) (MNXM5)
Mass and charge balanced.
Compounds:
- 15-dehydro-prostaglandin F3alpha (MNXM1559887; metacycM:CPD-26016), C20H29O5, charge -1, SMILES CC/C=C\CC(=O)/C=C/[C@@H]1[C@@H](C/C=C\CCCC(=O)[O-])[C@@H](O)C[C@H]1O
- H(+) (MNXM1; mnx:PROTON), H, charge 1, SMILES [H+]
- NADPH (MNXM738702; chebi:57783), C21H26N7O17P3, charge -4, SMILES NC(=O)C1=CN([C@@H]2O[C@H](COP(=O)([O-])OP(=O)([O-])OC[C@H]3O[C@@H](N4C=NC5=C4N=CN=C5N)[C@H](OP(=O)([O-])[O-])[C@@H]3O)[C@@H](O)[C@H]2O)C=CC1
- 15-dehydro-13,14-dihydro-prostaglandin F3alpha (MNXM1559888; metacycM:CPD-26017), C20H31O5, charge -1, SMILES CC/C=C\CC(=O)CC[C@@H]1[C@@H](C/C=C\CCCC(=O)[O-])[C@@H](O)C[C@H]1O
- NADP(+) (MNXM5; chebi:58349), C21H25N7O17P3, charge -3, SMILES NC(=O)C1=CC=C[N+]([C@@H]2O[C@H](COP(=O)([O-])OP(=O)([O-])OC[C@H]3O[C@@H](N4C=NC5=C4N=CN=C5N)[C@H](OP(=O)([O-])[O-])[C@@H]3O)[C@@H](O)[C@H]2O)=C1
EC numbers: 1.3.1.48 (15-oxoprostaglandin 13-reductase)

The same reaction in each source database:
- MetaCyc RXN-23484: 15-dehydro-13,14-dihydro-prostaglandin F3alpha + NADP+ <= 15-dehydro-prostaglandin F3alpha + NADPH + H+
